5,20-Epoxy-9-oxotaxa-11-en-4alpha-yl acetate <=> 10-Deacetyl-1-deoxybaccatin III
KEGG reaction R06318

Equation:
5,20-Epoxy-9-oxotaxa-11-en-4alpha-yl acetate <=> 10-Deacetyl-1-deoxybaccatin III

Compounds:
* 10-Deacetyl-1-deoxybaccatin III (C23034, C29H36O9)
* 5,20-Epoxy-9-oxotaxa-11-en-4alpha-yl acetate (C23071)

Pathways:
* Diterpenoid biosynthesis (map00904)
* Metabolic pathways (map01100)
* Biosynthesis of secondary metabolites (map01110)

Comment:
* unclear reaction
* multi-step reaction
